Organism: Homo sapiens
Source: DisGeNet, disease

Members (8):
ADAMTSL2, AFF4, CCBE1, DNMT3A, FMR1, JAG1, RAB40AL, TBCE

Category: Facies